# S1a-S3a:*-S3a:C1b-C1b; S1a-S3a:*-S3a:C1b-C1b
KEGG reaction class RC01003 (atom-type changes at the reaction centre, the different atoms and the matched atoms)

Substrate-product pairs:
* Trypanothione / Trypanothione disulfide
* Bis(glutathionyl)spermine / Bis(glutathionyl)spermine disulfide
* Homotrypanothione / Homotrypanothione disulfide

Reactions:
* Trypanothione + NADP+ <=> Trypanothione disulfide + NADPH + H+ (R03821)
* Bis(glutathionyl)spermine + NADP+ <=> Bis(glutathionyl)spermine disulfide + NADPH + H+ (R08356)
* Homotrypanothione + NADP+ <=> Homotrypanothione disulfide + NADPH + H+ (R08357)
* Trypanothione + Tryparedoxin disulfide <=> Trypanothione disulfide + Tryparedoxin (R08361)
* Trypanothione + ROOH <=> Trypanothione disulfide + H2O + ROH (R08362)
* 2'-Deoxyribonucleoside diphosphate + Trypanothione disulfide + H2O <=> Ribonucleoside diphosphate + Trypanothione (R08364)

Pathways:
* Glutathione metabolism (rn00480)
* Metabolic pathways (rn01100)

Orthologs:
* trypanothione-disulfide reductase [EC:1.8.1.12] (K04283)
* ribonucleoside-diphosphate reductase subunit M1 [EC:1.17.4.1] (K10807)
* ribonucleoside-diphosphate reductase subunit M2 [EC:1.17.4.1] (K10808)
* cytosolic tryparedoxin peroxidase, trypanosomatid typical 2-Cys peroxiredoxin [EC:1.11.1.-] (K11185)
* mitochondrial tryparedoxin peroxidase, trypanosomatid typical 2-Cys peroxiredoxin [EC:1.11.1.-] (K11186)
